RGS1: pathway-derived functional interactions
Reactome functional interaction network. Organism: Homo sapiens.

RGS1 acts on [activation, catalysis, same complex, shared input] GNAI1, GNAI2, GNAI3.
RGS1 acts on [activation, same complex, shared input] GNAT3.
RGS1 acts on [catalysis, same complex] GNAO1.
RGS1 inhibits (-) [inhibition] BCAR1, CD247, CD3D, CD3E, CD3G, CD4, HLA-DRA, HLA-DRB1, PTK2, PXN, TRAV3, TRB.
RGS1 inhibits (-) and is acted on by [activation, inhibition] BLK, CXCL12, CXCR4, FGR, FYN, GNB1, GNG2, HCK, JAK2, LCK, LYN, SRC, YES1.
RGS1 is acted on by [expression control] CEBPB.
RGS1 is functionally linked, without direction, to [same complex, shared input] GNA11, GNA14, GNA15, GNAQ.
RGS1 is functionally linked, without direction, to [same complex] GNAZ.